# Foxo3 (forkhead box O3)

Organism: Mus musculus
Source: TRRUST v2
Content: regulatory links found by sentence-based text mining and checked by hand

Activated targets (7):
- Socs3 (suppressor of cytokine signaling 3): PMID 17609438
- Cdkn1b (cyclin dependent kinase inhibitor 1B): PMID 11094066
- Gadd45a (growth arrest and DNA-damage-inducible 45 alpha): PMID 12048180
- Lcn2 (lipocalin 2): PMID 19056725
- Ccng2 (cyclin G2): PMID 14966295
- Sirt1 (sirtuin 1): PMID 15604409
- Nol3 (nucleolar protein 3 (apoptosis repressor with CARD domain)): PMID 23382383

Repressed targets (2):
- Ccnd1 (cyclin D1): PMID 12391153
- Ccnd2 (cyclin D2): PMID 12391153
